Plus-strand DNA synthesis

Organism: Homo sapiens
Source: Reactome R-HSA-164525; GO: RNA-templated DNA biosynthetic process (GO:0006278)

Two specific polypurine tracts (PPT sequences) in the viral RNA, one within the pol gene (central or cPPT) and one immediately preceding the U3 sequence (3' PPT), are spared from degradation during minus strand DNA synthesis and prime plus-strand synthesis. At least two discrete steps of DNA replication, removal of the PPT RNAs and the tRNA primer that initiated minus-strand synthesis, and a strand transfer lead to the synthesis of a linear duplex DNA corresponding to the full length of the HIV genomic RNA with long terminal repeat (LTR) sequences at both ends. Both DNA synthesis and RNA degradation are catalyzed by domains of the HIV-1 reverse transcriptase (RT) heterodimer. During plus-strand synthesis, Preston and colleagues observed secondary sites of plus-strand initiation at low frequency both in the cell-free system and in cultured virus-infected cells (Klarman et al., 1997).
PMID: 10723025, 9371584

Parent pathway: Reverse Transcription of HIV RNA

Steps in order:

(1) 3' PPT-primed initiation of plus-strand DNA synthesis
RTC with extending minus strand DNA → RTC with extending second-strand DNA
Compartment: cytosol
Catalyst: RTC with extending minus strand DNA, DNA-directed DNA polymerase activity (active unit: RT) (EC 2.7.7.7)
HIV-1 genomic RNA contains a centrally located PPT (cPPT) within the pol gene that, like 3'PPT, is spared by RNase H during minus-strand DNA synthesis and persists to prime plus-strand DNA synthesis. This ribonucleotide primes the synthesis of a plus-strand DNA extending through the U3 and R regions of the HIV sequence and terminating in the PBS region (the tRNA primer-binding site). This DNA segment is known as plus-strand strong-stop DNA (+sssDNA) (Telesnitsky and Goff 1997; Pullen et al. 1993; Huber and Richardson 1990). cPPT priming is important for efficient viral replication (Alizon et al. 1992; Rausch and Le Grice 2004). Several features of cPPT priming in vivo remain to be clarified.
Where:
  RTC with extending minus strand DNA = complex of VPU (P05919) protein, REV (P04618) protein, p6 protein, 2 IN (Integrase) (P04585) protein (gag-pol), RT, VPR, PPIA, MA, minus strand DNA (extending), viral RNA template extensively digested except in PPT region (EMBL:AF033819), minus sssDNA primer for minus strand DNA extension, VIF (P69723) protein
  p6 protein = any of p6 (P04585) protein (gag-pol), p6 (P04591) protein (gag)
  RT = complex of Reverse transcriptase/ribonuclease H (gag-pol), p51 (RT) (gag-pol)
  MA = any of MA (P04591) protein (gag), MA (P04585) protein (gag-pol)
  minus sssDNA primer for minus strand DNA extension = complex of tRNA-Lysine3, minus sssDNA
  RTC with extending second-strand DNA = complex of viral second strand DNA (plus sss), REV (P04618) protein, PPIA, VIF (P69723) protein, VPU (P05919) protein, p6 protein, 2 IN (Integrase) (P04585) protein (gag-pol), RT, VPR, MA, minus strand DNA (extending), viral RNA template extensively digested except in PPT region (EMBL:AF033819), minus sssDNA primer for minus strand DNA extension
PMID: 10723025, 7681062, 1560526, 1693920, 15183342
Follows, from another pathway: RNase H-mediated degradation of the template strand (in Minus-strand DNA synthesis)
Followed by: step 2

(2) RNase H-mediated digestion of tRNA, 3'PPT and cPPT RNA primers
RTC with extending second-strand DNA → RTC without viral RNA template
Compartment: cytosol
Catalyst: RTC with extending second-strand DNA, RNA-DNA hybrid ribonuclease activity (active unit: RT) (EC 3.1.26.4)
RNase H catalyzes the precise cleavage of the bonds linking the primer tRNA attached to the minus-strand DNA, the 3' PPT RNA primer to the plus-strand strong-stop DNA, and the cPPT primer to the stretch of plus-strand DNA whose synthesis it primed. In each case, precise cleavage near the RNA-DNA junction occurs (Pullen et al. 1992). HIV-1 RT is the only reverse transcriptase that cleaves the tRNA:DNA junction so as to leave a ribo A residue from the tRNA at the 5' end of the minus strand.
While a single RT heterodimer could in principle catalyze DNA synthesis and primer RNA:DNA bond cleavage, evidence from several in vitro systems suggests that separate RT heterodimers are likely to catalyze these two reactions (Rausch and Le Grice 2004).
Where:
  RTC without viral RNA template = complex of VPU (P05919) protein, REV (P04618) protein, p6 protein, 2 IN (Integrase) (P04585) protein (gag-pol), RT, VPR, PPIA, MA, minus strand DNA (extending), viral second strand DNA with plus sssDNA (extending), minus sssDNA primer for minus strand DNA extension, VIF (P69723) protein
PMID: 1370087, 10723025, 15183342
Followed by: step 3

(3) Second strand transfer by annealing complementary PBS sequences
RTC without viral RNA template → RTC with annealed complementary PBS seqments in +sssDNA and -strand DNA
Compartment: cytosol
With the removal of all viral genomic RNA and tRNA, the PBS sequence at the 3' end of the plus-strand strong-stop DNA (+sssDNA) is free to pair with the complementary PBS sequence at the 3' end of the minus-strand DNA, to generate a circular structure (Telesnitsky and Goff 1997).
Where:
  RTC with annealed complementary PBS seqments in +sssDNA and -strand DNA = complex of VPU (P05919) protein, REV (P04618) protein, p6 protein, 2 IN (Integrase) (P04585) protein (gag-pol), RT, VPR, minus sssDNA, PPIA, MA, minus strand DNA (extending), viral second strand DNA with plus sssDNA (extending), VIF (P69723) protein
PMID: 10723025
Followed by: step 4

(4) Synthesis of full-length duplex viral DNA with a discontinuous plus strand
RTC with annealed complementary PBS seqments in +sssDNA and -strand DNA → RTC with duplex DNA containing discontinuous plus strand flap
Compartment: cytosol
Catalyst: RTC with annealed complementary PBS seqments in +sssDNA and -strand DNA, DNA-directed DNA polymerase activity (active unit: RT) (EC 2.7.7.7)
After the second jump, elongation of the plus and minus strands continues. The elongation process requires strand displacement, which RT can mediate, at least in vitro (Huber et al. 1989; Hottiger et al. 1994; Rausch and Le Grice 2004). The final product is a blunt-ended linear duplex DNA with a discontinuity in its "plus" strand at the site of the cPPT sequence motif.
Where:
  RTC with duplex DNA containing discontinuous plus strand flap = complex of VPU (P05919) protein, REV (P04618) protein, p6 protein, 2 IN (Integrase) (P04585) protein (gag-pol), RT, viral second strand DNA with plus sssDNA (discontinuous), VPR, minus sssDNA, PPIA, MA, minus strand DNA (extending), VIF (P69723) protein
PMID: 10723025, 7507115, 2466838, 15183342
Leads on, in another pathway, to: Removal of plus-strand flap and gap closure complete synthesis of linear duplex viral DNA (in Early Phase of HIV Life Cycle)

Members (1): PPIA
HIV-1 M:B_HXB2R genes: gag, gag-pol, rev, vif, vpr, vpu
Human immunodeficiency virus 1 genes: EMBL:AF033819